Organism: Rhizorhabdus wittichii (strain DSM 6014 / CCUG 31198 / JCM 15750 / NBRC 105917 / EY 4224 / RW1) (Sphingomonas wittichii)

Sub-pathway: AMP from IMP
Step 1 of 2: Adenylosuccinate synthetase, gene purA (Swit_4682), UniProt A5VFF3, EC 6.3.4.4
  IMP + L-aspartate + GTP = N(6)-(1,2-dicarboxyethyl)-AMP + GDP + phosphate + 2 H(+) [RHEA:15753]
  Cofactors: Mg(2+)
  Location: Cytoplasm
  Function: Plays an important role in the de novo pathway of purine nucleotide biosynthesis. Catalyzes the first committed step in the biosynthesis of AMP from IMP.
  Evidence for the pathway: by sequence model

Pathway: AMP biosynthesis via de novo pathway (purine metabolism) in Rhizorhabdus wittichii (strain DSM 6014 / CCUG 31198 / JCM 15750 / NBRC 105917 / EY 4224 / RW1) (Sphingomonas wittichii).
